Organism: Homo sapiens
Source: DisGeNet, disease

Members (11):
CYP2A6, ELN, EPHX1, HMOX1, ITGB6, MMP12, MMP2, MMP9, SERPINA1, TGFB1, TNF

Category: Focal Emphysema